Regulon: SiaR regulon
Organism: Haemophilus influenzae Rd KW20
Source: RegPrecise 3
Regulator type: Transcription factor
Regulation mode: repressor (activator)
Size: 9 genes in 2 operons
Method: comparative genomics reconstruction; positions are relative to the first gene's start codon
Biological process: Sialic acid utilization
Effector: Glucosamine-6-phosphate
Regulator family: RpiR
Regulator locus tag: HI0143
Regulog: SiaR - Pasteurellales

Regulated operons:
- nanE-nanK-siaR-nanA-nagB-nagA. Site: TATGAAAAAACACTTCAAA at -163 (score 4.8). Genes: nanE (HI0145): N-acetylmannosamine-6-phosphate 2-epimerase (EC 5.1.3.9); nanK (HI0144): N-acetylmannosamine kinase (EC 2.7.1.60); siaR (HI0143): Sialic acid utilization regulator, RpiR family; nanA (HI0142): N-acetylneuraminate lyase (EC 4.1.3.3); nagB (HI0141): Glucosamine-6-phosphate deaminase (EC 3.5.99.6); nagA (HI0140): N-acetylglucosamine-6-phosphate deacetylase (EC 3.5.1.25).
- siaP-siaT-nanM. Site: TTTGAAGTGTTTTTTCATA at -205 (score 4.8). Genes: siaP (HI0146): Sialic acid-binding periplasmic protein SiaP (N-acetylneuraminic-binding protein) (Neu5Ac-binding protein)(Extracytoplasmic solute receptor protein siaP); siaT (HI0147): TRAP-type transport system, large permease component, N-acetylneuraminate transporter / TRAP-type transport system, small permease component, N-acetylneuraminate transporter; nanM (HI0148): Sialic acid-induced transmembrane protein YjhT(NanM), possible mutarotase.
